EC 3.2.1.1: alpha-amylase (BRENDA) (part 13 of 48)

Activators (+):
- effect of types of poultry food on Alphitobius diaperinus midgut alpha-amylase, overview. Alphitobius diaperinus larvae are reared for 48 h in different types of poultry food (starter, grower, finisher, and layer), and subsequently midgut homogenates activities are determined, highest activity is observed in starter food; Alphitobius diaperinus [Cruz 2018]
- effects of several commercial detergent products on the activities of the enzyme mutants, overview; Bacillus sp. (in: Bacteria) [Chi 2010]
- low temperature of 4-16°C slowly induces the enzyme activity, the enzyme activity is higher at 16°C; Chaerophyllum bulbosum [Geoffriau 2005]
- no activation by polyethylene glycol 400 0.02% w/v; Sus scrofa [Yoon 2005]
- no effect by 5 mM EDTA; Bifidobacterium longum [Lee 2016]
- no induction by gibberellin and sodium nitroprusside/NO in seeds during the early stage of germination; Triticum aestivum [Zhang 2005]
- poor effect of 2-mercaptoethanol; Bacillus subtilis [Arabaci 2018]
- poor effects by PEG 1500, PEG 3350, and PEG 8000; Haloterrigena turkmenica [Santorelli 2016]
- the enzyme activity is increased by various detergents; Anoxybacillus sp. AH1 [Acer 2016]
- 2-mercaptoethanol (1.6fold stimulation at 10 mM, 2.5fold stimulation at 100 mM); [Bacillus] caldovelox [Bealin-Kelly 1990]
- 2-mercaptoethanol (5 mM, pH 4.0, 55°C, 172% relative activity, strongly increase the activity, probably due to a better accessibility of the substrate to the catalytic site after disruption of the intersulfide bridge); Sclerotinia sclerotiorum [Ben Abdelmalek-Khedher 2008]
- 2-mercaptoethanol (64% activation at 10 mM); Anoxybacillus sp. AH1 [Acer 2016]
- 2-mercaptoethanol (9-12% activation at 1-5%); Bacillus amyloliquefaciens [Du 2018]
- 2-mercaptoethanol (activates); Callosobruchus chinensis [Podoler 1971]
- 2-mercaptoethanol (activates 91.2% at 5 mM); Arthrobacter agilis [Kim 2017]
- 2-mercaptoethanol (slightly activates the recombinant enzyme); Thermotoga maritima [Ballschmiter 2006]
- 2-phosphoglyceric acid (50 mM, 7fold activation of muscle alpha-amylase); Ascaris suum [Zoltowska 2001]
- 3-Phosphoglyceric acid (50 mM, 5fold activation of muscle alpha-amylase); Ascaris suum [Zoltowska 2001]
- Br- (greater affinity for the enzyme than chloride and a comparable relative activity); Homo sapiens [Maurus 2008]
- butanol (20% (v/v), 25°C, pH 8.5, 2 h, 1.3fold activation); Halorubrum xinjiangense [Moshfegh 2013]
- Ca2+; Aspergillus flavus [Adejuvon 2018]
- Ca2+ (5 mM, 1.15fold activation); Nocardiopsis sp. [Zhang 2008]
- Ca2+ (slight activator at concentrations below 150 mM, activating only a maximum of 3% at 100 mM, and a slight inhibitor at higher concentrations (8% of the initial activity at 200 mM)); Haloferax mediterranei [Perez-Pomares 2003]
- CaCl2 (5 mm, 15% increase in activity); Eleusine coracana [Nirmala 2003]
- CaCl2 (5 mm, 25% increase in activity); Eleusine coracana [Nirmala 2003]
- CaCl2 (5 mm, 8% increase in activity); Eleusine coracana [Nirmala 2003]
- CaCl2 (slight activation of muscle and intestine alpha-amyloamylase); Ascaris suum [Zoltowska 2001]
- chloroform (activates by about 40% at 25% v/v); Tepidimonas fonticaldi [Allala 2019]
- Cl- (allosteric activation. The enzyme is essentially inactive in the absence of chloride ion); Homo sapiens [Maurus 2008]
- ClO3- (activates, optimal concentration is 0.2 mM); Homo sapiens [Maurus 2008]
- Co2+ (5 mM, 1.39fold activation); Nocardiopsis sp. [Zhang 2008]
- Cu2+ (5 mM, 1.42fold activation); Nocardiopsis sp. [Zhang 2008]
- Cyclohexane (20% (v/v), 25°C, pH 8.5, 2 h, 1.8fold activation); Halorubrum xinjiangense [Moshfegh 2013]
- Cyclohexane (activates by about 15% at 25% v/v); Tepidimonas fonticaldi [Allala 2019]
- Cys (stimulates); Bacillus sp. (in: Bacteria) [Hamilton 1999]
- decane (20% (v/v), 25°C, pH 8.5, 2 h, 1.4fold activation); Halorubrum xinjiangense [Moshfegh 2013]
- Detergents (the mutant enzyme AmyUS100DELTAIG/M197A is found to be very stable in the presence of solid detergents (commercial detergents). The activity is increased in somes cases. Incubation of the enzyme at 40°C with Ariel, Skip, Dixan, Det, NewDet, Nadhif,m and OMO increases the activity between 10 and 50%. The activity of the engineered enzyme persists at 60°C of the majority of the commercial solid detergents. The incubation with the liquid detergents Lav+ and Nadhif increases the activity by 10-20%, respectively. The presence of the Dinol detergent, the activity decreases to 97 and 91% at 40 and 60°C, respectively); Geobacillus stearothermophilus [Khemakhem 2009]
- Dimethyl formamide (activates by about 55% at 25% v/v); Tepidimonas fonticaldi [Allala 2019]
- dithiothreitol (1.6fold stimulation at 10 mM, 2.5fold stimulation at 100 mM); [Bacillus] caldovelox [Bealin-Kelly 1990]
- dithiothreitol (10 mM, slight activation); Tulipa gesneriana [Ranwala 2000]
- dithiothreitol (5 mM, pH 4.0, 55°C, 166% relative activity, strongly increase the activity, probably due to a better accessibility of the substrate to the catalytic site after disruption of the intersulfide bridge); Sclerotinia sclerotiorum [Ben Abdelmalek-Khedher 2008]
- dithiothreitol (stimulates); Bacillus sp. (in: Bacteria) [Hamilton 1999]
- dithiothreitol (stimulates the amylolytic activity of the Amy1 protein at concentrations as low as 0.2 mM when coincubated with thioredoxin A, but is unable to activate the Amy1 protein at concentrations lower than 5 mM, the Amy1 protein activity greatly increases in the presence of dithiothreitol with a maximum (3fold)-enhanced activity at 30 mM); Anabaena sp. [Reyes-Sosa 2010]
- DMSO (activates by 10% at 25% v/v); Tepidimonas fonticaldi [Allala 2019]
- dodecane (20% (v/v), 25°C, pH 8.5, 2 h, 1.9fold activation); Halorubrum xinjiangense [Moshfegh 2013]
- DTT (106% activation at 10 mM); Anoxybacillus sp. AH1 [Acer 2016]
- DTT (recombinant enzyme, activates 3fold at 5-10 mM); Thermotoga maritima [Ballschmiter 2006]
- EDTA (1 mM, 2 ng enzyme, 96% inhibition); Thermococcus onnurineus [Lim 2007]
- EDTA activation of isozyme BAA at 5-10 mM; Bacillus sp. (in: Bacteria) [Bernhardsdotter 2005]
- ethanol (20% (v/v), 25°C, pH 8.5, 2 h, 1.1fold activation); Halorubrum xinjiangense [Moshfegh 2013]
- ethanol (activates by 15% at 25% v/v); Tepidimonas fonticaldi [Allala 2019]
- FeCl3 (activates 152.3% at 1 mM); Arthrobacter agilis [Kim 2017]
- glutathione (activates); Callosobruchus chinensis [Podoler 1971]
- glycerol activates 15% at 20% v/v, and 27% at 50% v/v Exiguobacterium sp. SH3 no or poor effects by glucose, sucrose, maltose, mannitol, trehalose, sorbitol, myo-inositol, and iodoacetate at 5-10 mM Exiguobacterium sp. SH3 Triton X-100 activates 33% at 20% v/v, and 46% at 50% v/v Exiguobacterium sp. SH3 Tween 20 activates 27% at 20% v/v, and 39% at 50% v/v Exiguobacterium sp. SH3; Exiguobacterium sp. [Emampour 2015]
- HCOO- (activates, optimal concentration is 1 mM); Homo sapiens [Maurus 2008]
- heptane (20% (v/v), 25°C, pH 8.5, 2 h, 1.1fold activation); Halorubrum xinjiangense [Moshfegh 2013]
- hexadecane (20% (v/v), 25°C, pH 8.5, 2 h, 2.6fold activation); Halorubrum xinjiangense [Moshfegh 2013]
- hexane (20% (v/v), 25°C, pH 8.5, 2 h, 1.2fold activation); Halorubrum xinjiangense [Moshfegh 2013]
- I- (lower affinity for the enzyme than chloride and higher relative activity); Homo sapiens [Maurus 2008]
- KSCN (500 mM, the reaction rate of neutral amylase increases markedly); Aspergillus niger [Suganuma 2007]
- L-cysteine (slightly activates the recombinant enzyme); Thermotoga maritima [Ballschmiter 2006]
- Mg2+ (5 mM, 1.13fold activation); Nocardiopsis sp. [Zhang 2008]
- Mn2+ (5 mM, 1.43fold activation); Nocardiopsis sp. [Zhang 2008]
- n-hexane (activates by about 13% at 25% v/v); Tepidimonas fonticaldi [Allala 2019]
- n-Octanol (20% (v/v), 25°C, pH 8.5, 2 h, 1.9fold activation); Halorubrum xinjiangense [Moshfegh 2013]
- N3- (activates, optimal concentration is 1 mM); Homo sapiens [Maurus 2008]
- Na+; Aspergillus flavus [Adejuvon 2018]
- neohesperidin dihydrochalcone (up to 3fold activation at 4.8 mM); Sus scrofa [Kashani-Amin 2013]
- NO2- (activates, optimal concentration is 1 mM); Homo sapiens [Maurus 2008]
- NO3- (activates, optimal concentration is 0.1 mM); Homo sapiens [Maurus 2008]
- nonane (20% (v/v), 25°C, pH 8.5, 2 h, 2.2fold activation); Halorubrum xinjiangense [Moshfegh 2013]
- polyethylene glycol 1000 (1500 Da PEG, increases the enzyme activity by 24% at 0.02% w/v); Bacillus amyloliquefaciens [Yoon 2005]
- polyethylene glycol 1000 (1500 Da PEG, increases the enzyme activity by 36% at 0.02% w/v); Bacillus licheniformis [Yoon 2005]
- polyethylene glycol 1000 (1500 Da PEG, increases the enzyme activity by 38% at 0.02% w/v); Aspergillus oryzae [Yoon 2005]
- polyethylene glycol 1000 (1500 Da PEG, increases the enzyme activity by 43% at 0.02% w/v); Homo sapiens [Yoon 2005]
- polyethylene glycol 1000 (1500 Da PEG, increases the enzyme activity by 45% at 0.02% w/v); Sus scrofa [Yoon 2005]
- polyethylene glycol 1500 (1500 Da PEG, increases the enzyme activity by 23% at 0.02% w/v); Bacillus amyloliquefaciens [Yoon 2005]
- polyethylene glycol 1500 (1500 Da PEG, increases the enzyme activity by 39% at 0.02% w/v); Homo sapiens [Yoon 2005]
- polyethylene glycol 1500 (1500 Da PEG, increases the enzyme activity by 42% at 0.02% w/v); Aspergillus oryzae [Yoon 2005]
- polyethylene glycol 1500 (1500 Da PEG, increases the enzyme activity by 43% at 0.02% w/v); Bacillus licheniformis [Yoon 2005]
- polyethylene glycol 1500 (1500 Da PEG, increases the enzyme activity by 54% at 0.02% w/v); Sus scrofa [Yoon 2005]
- polyethylene glycol 2000 (1500 Da PEG, increases the enzyme activity by 19% at 0.02% w/v); Bacillus amyloliquefaciens [Yoon 2005]
- polyethylene glycol 2000 (1500 Da PEG, increases the enzyme activity by 34% at 0.02% w/v); Homo sapiens [Yoon 2005]
- polyethylene glycol 2000 (1500 Da PEG, increases the enzyme activity by 37% at 0.02% w/v); Aspergillus oryzae [Yoon 2005]
- polyethylene glycol 2000 (1500 Da PEG, increases the enzyme activity by 44% at 0.02% w/v); Sus scrofa, Bacillus licheniformis [Yoon 2005]
- polyethylene glycol 400 (1500 Da PEG, increases the enzyme activity by 19% at 0.02% w/v); Bacillus licheniformis [Yoon 2005]
- polyethylene glycol 400 (1500 Da PEG, increases the enzyme activity by 34% at 0.02% w/v); Aspergillus oryzae [Yoon 2005]
- polyethylene glycol 400 (1500 Da PEG, increases the enzyme activity by 5% at 0.02% w/v); Bacillus amyloliquefaciens [Yoon 2005]
- polyethylene glycol 4600 (1500 Da PEG, increases the enzyme activity by 19% at 0.02% w/v); Bacillus amyloliquefaciens [Yoon 2005]
- polyethylene glycol 4600 (1500 Da PEG, increases the enzyme activity by 29% at 0.02% w/v); Homo sapiens [Yoon 2005]
- polyethylene glycol 4600 (1500 Da PEG, increases the enzyme activity by 34% at 0.02% w/v); Aspergillus oryzae [Yoon 2005]
- polyethylene glycol 4600 (1500 Da PEG, increases the enzyme activity by 41% at 0.02% w/v); Sus scrofa [Yoon 2005]
- polyethylene glycol 4600 (1500 Da PEG, increases the enzyme activity by 44% at 0.02% w/v); Bacillus licheniformis [Yoon 2005]
- polyethylene glycol 600 (1500 Da PEG, increases the enzyme activity by 16% at 0.02% w/v); Bacillus amyloliquefaciens [Yoon 2005]
- polyethylene glycol 600 (1500 Da PEG, increases the enzyme activity by 24% at 0.02% w/v); Bacillus licheniformis [Yoon 2005]
- polyethylene glycol 600 (1500 Da PEG, increases the enzyme activity by 27% at 0.02% w/v); Sus scrofa [Yoon 2005]
- polyethylene glycol 600 (1500 Da PEG, increases the enzyme activity by 33% at 0.02% w/v); Homo sapiens [Yoon 2005]
- polyethylene glycol 600 (1500 Da PEG, increases the enzyme activity by 36% at 0.02% w/v); Aspergillus oryzae [Yoon 2005]
- polyethylene glycol 8000 (1500 Da PEG, increases the enzyme activity by 19% at 0.02% w/v); Bacillus amyloliquefaciens [Yoon 2005]
- polyethylene glycol 8000 (1500 Da PEG, increases the enzyme activity by 34% at 0.02% w/v); Aspergillus oryzae [Yoon 2005]
- polyethylene glycol 8000 (1500 Da PEG, increases the enzyme activity by 38% at 0.02% w/v); Sus scrofa [Yoon 2005]
- polyethylene glycol 8000 (1500 Da PEG, increases the enzyme activity by 40% at 0.02% w/v); Homo sapiens, Bacillus licheniformis [Yoon 2005]
- polyvinyl alcohol (10 kDa: increases the enzyme activity by 27% at 0.02% w/v, 50 kDa: increases the enzyme activity by 33% at 0.02% w/v); Aspergillus oryzae [Yoon 2005]
- polyvinyl alcohol (10 kDa: increases the enzyme activity by 28% at 0.02% w/v, 50 kDa: increases the enzyme activity by 21% at 0.02% w/v); Bacillus amyloliquefaciens [Yoon 2005]
- polyvinyl alcohol (10 kDa: increases the enzyme activity by 31% at 0.02% w/v, 50 kDa: increases the enzyme activity by 35% at 0.02% w/v); Bacillus licheniformis [Yoon 2005]
- polyvinyl alcohol (10 kDa: increases the enzyme activity by 36% at 0.02% w/v, 50 kDa: increases the enzyme activity by 28% at 0.02% w/v); Sus scrofa [Yoon 2005]
- polyvinyl alcohol (10 kDa: increases the enzyme activity by 40% at 0.02% w/v, 50 kDa: increases the enzyme activity by 42% at 0.02% w/v); Homo sapiens [Yoon 2005]
- SDS (28% activation at 0.5%); Anoxybacillus sp. AH1 [Acer 2016]
- SDS (SDS enhances the activity 42% more than the original activity at 5 mM); Geobacillus sp. [Dheeran 2010]
- tert-butyl alcohol (about 6% activating at 10-30%); Aspergillus oryzae [Bhanja Dey 2015]
- tetradecane (20% (v/v), 25°C, pH 8.5, 2 h, 2.5fold activation); Halorubrum xinjiangense [Moshfegh 2013]
- thioredoxin A (the Amy1 protein activity increases linearly with increasing thioredoxin A concentrations); Anabaena sp. [Reyes-Sosa 2010]
- Thiourea; Laceyella sacchari [Shukla 2015]
- Toluene (20% (v/v), 25°C, pH 8.5, 2 h, 1.5fold activation); Halorubrum xinjiangense [Moshfegh 2013]
- Triton X 100 (the immobilized enzyme shows improved catalysis in presence of Triton X-100); Laceyella sacchari [Shukla 2016]
- Triton X-100 (18.2% activating at 0.1% w/v); Aspergillus oryzae [Bhanja Dey 2015]
- Triton X-100 (26% activation at 0.5%); Anoxybacillus sp. AH1 [Acer 2016]
- Triton X-100 (activates 21.2% at 1.0% v/v); Haloterrigena turkmenica [Santorelli 2016]
- Triton X-100 (increases the enzyme activity by 32% at 0.02% w/v); Aspergillus oryzae [Yoon 2005]
- Triton X-100 (increases the enzyme activity by 34% at 0.02% w/v); Bacillus amyloliquefaciens [Yoon 2005]
- Triton X-100 (increases the enzyme activity by 35% at 0.02% w/v); Bacillus licheniformis [Yoon 2005]
- Triton X-100 (increases the enzyme activity by 41% at 0.02% w/v); Sus scrofa [Yoon 2005]
- Triton X-100 (increases the enzyme activity by 45% at 0.02% w/v); Homo sapiens [Yoon 2005]
- Tween 20 (8.9% inhibition at 20%, 9.2% activation at 10%); Bacillus licheniformis [Wu 2018]
- Tween 20 (the immobilized enzyme shows improved catalysis in presence of Tween 20); Laceyella sacchari [Shukla 2016]
- Tween 40 (38% activation at 0.5%); Anoxybacillus sp. AH1 [Acer 2016]
- Urea (urea enhances the activity 47% more than the original activity at 5 mM); Geobacillus sp. [Dheeran 2010]
- xylene (20% (v/v), 25°C, pH 8.5, 2 h, 2fold activation); Halorubrum xinjiangense [Moshfegh 2013]

Inhibitors (-):
- Cr6+ addition to growth medium in logarithmic phase, maximum inhibition of about 70-80% at 1.15 mM; effect of a combination of different concentrations of two (Ni2+ + Zn2+, Cu2+ + Zn2+, Hg2+ + Ni2+, Hg2+ + Zn2+) or three metals (Hg2+ + Zn2+ + Ni2+) added to the logarithmic growth phase examined: in all cases an inhibitory effect higher than of the single metal is observed; Mn2+ addition to growth medium in logarithmic phase, 10% inhibition at about 1.1 mM of enzyme expression; Anoxybacillus amylolyticus [Poli 2009]
- EDTA, dithiothreitol, N-bromosuccinimide, 2-mercaptoethanol (1 mM), and SDS (2% (w/v)) have no effect on activity; Thermotoga neapolitana [Park 2010]
- Li+ and Na+ do not show significant inhibitory effect; Thermotoga petrophila [Hameed 2017]
- Vigna unguiculata defensin i.e. VuD1, plant defensins are small protein consisting of 45-54 amino acids, no inhibition with 0.1 mg/ml inhibitor, pH 6.5, 37°C; Aspergillus fumigatus [Pelegrini 2008]
- beta-mercaptoethanol, mannitol, glycerol, polyethylene glycol, and Triton X-100 do not have any significant effect even at high concentration; Anabaena sp. [Reyes-Sosa 2010]
- enzyme TfAmy48 shows excellent compatibility with some commercial laundry detergents, overview. No or poor effects by 1 mM PMSF, 2 mM diiodopropyl fluorophosphate, 10 mM EDTA, or 1 mm EGTA; Tepidimonas fonticaldi [Allala 2019]
- enzyme inhibition by lotus leaf flavonoids, LLF, commercial leaf extract preparation including the aglycones quercetin, myricetin, kaempferol, isorhamnetin and diosmetin, inhibitory kinetics and mechanism of flavonoids from lotus (Nelumbo nucifera Gaertn.) leaf against pancreatic alpha-amylase, overview. Binding analysis reveals that binding of LLF to alpha-amylase changes the conformation and microenvironment of alpha-amylase, resulting in inhibition of the enzyme activity. Thus LLF have the potential to be an ingredient in functional food for the prevention of type-2 diabetes. The crude extract of Nelumbo nucifera Gaertn. leaf flavonoids show high inhibitory activity against porcine pancreatic alpha-amylase with IC50 values of 2.20 mg/ml in vitro biochemistry tests; Sus scrofa [Wang 2018]
- from Peganum harmala, Centaurium erythraea and Aristolochia baetica causes strong inhibition of alpha-amylase activity; Tribolium castaneum [Jbilou 2008]
- isozyme Amy3 is not inhibited by the proteinaceous inhibitor from bean alphaAI-1; isozymes Amy1 and Amy2 are not inhibited by the proteinaceous inhibitor from bean alphaAI-1 and by the proteinaceous inhibitor from wheat WI-3; Ephestia kuehniella [Pytelkova 2009]
- isozymes HaAmy1 and HaAmy2 are inhibited to the same magnitude by the synthetic amylase inhibitor (acarbose), while wheat amylase inhibitor shows about 2 and 6fold higher inhibition of isozyme HaAmy1 compared to isozyme HaAmy2 at pH 7.0 and pH 11.0, respectively. Amylase-inhibitor docking and molecular dynamic simulations, overview; isozymes HaAmy1 and HaAmy2 are inhibited to the same magnitude by the synthetic amylase inhibitor (acarbose), while wheat amylase inhibitor shows about 2 and 6fold higher inhibition of isozyme HaAmy1 compared to isozyme HaAmy2 at pH 7.0 and pH 11.0, respectively. Amylase-inhibitor docking and molecular dynamic simulations, overview; Helicoverpa armigera [Bhide 2015]
- mo inhibition by EDTA or EGTA; Bacillus subtilis [Najafi 2005b]
- no effect by 5 mM EDTA; Bifidobacterium longum [Lee 2016]
- no effect by 5-10 mM of urea and glycerol, poor effects by 0.5-1% sodium tetraborate; Bacillus licheniformis [Wu 2018]
- no effect by the addtion of 0.1% dimethyl sulfoxide and 0.01% Triton X-100; Homo sapiens [Tarling 2008]
- no inhibition by EGTA or EDTA at 1-10 mM; Bacillus sp. (in: Bacteria) [Kubrak 2010]
- no inhibition by Mn2+; Aspergillus oryzae [Ramachandran 2004]
- no inhibition by PMSF; not inhibited by phenylmethylsulfonyl fluoride; Bacillus mojavensis [Hmidet 2010]
- no inhibition by phytate at up to 10 mM; Geobacillus thermodenitrificans [Ezeji 2006]
- no inhibition by the plant defensin VrD2. A VrD2 chimera that is produced by transferring the proposed functional loop of VrD1 onto the structurally equivalent loop of VrD2 inhibits alpha-amylase activity; Tenebrio molitor [Lin 2007]
- no inhibition with Murraya koenigii leaf extract; Sus scrofa [Karthic 2008]
- no inhibition with voglibose, 23-hydroxyursolic acid, maslinic acid, asiatic acid, arjunolic acid, and oleanolic acid; Sus scrofa [Hou 2008]
- no inhibitionj by alphaAI-PF, i.e. alpha amylase inhibitor from Palo Fierro seeds; Zabrotes subfasciatus [Guzman-Partida 2007]
- no or poor effect by 10-20% of acetone and benzol; Geobacillus sp. K1C [Sudan 2018]
- no or poor inhibition by Ba2+, K+, Ca2+, Mn2+, and Co2+ at 5-50 mM and by SDS, PMSF, Triton X-100, and Tween 20 at 1-5%; Bacillus amyloliquefaciens [Du 2018]
- not affected by NaCl, KCl, phenylmethylsulfonyl fluoride, and beta-mercaptoethanol; Bacillus sp. (in: Bacteria) [Asoodeh 2010]
- not inhibited by 100 mM EDTA; Bacillus sp. (in: Bacteria) [Hagihara 2001]
- not inhibited by aromatic hydrocarbon (benzene, etc.); Haloarcula sp. [Fukushima 2005]
- not inhibited by phytic acid; Geobacillus sp. [Mollania 2010]
- not inhibitory: D-glucose; Mycothermus thermophilus [Aquino 2003b]
- not inhibitory: EDTA, Ca2+; Brevibacillus laterosporus [Manoj Kumar 2013]
- not inhibitory: NaCl up to 250 mM; Oryzias latipes [Mizutani 2012]
- structure-activity relationship of benzoxazinones and related compounds in inhibition of the enzyme, overview; Lepidium sativum [Kato-Noguchi 2010]
- the enzyme activity is not affected by Tween 20, Tween 40, Tween 60, and Tween 80 at 0.1% w/v; Aspergillus oryzae [Bhanja Dey 2015]
- the enzyme activity is significantly inhibited by some proteinaceous extracts from common bean cultivars, and it declines with increasing proteinaceous concentration. Proteinaceous extracts from Phaseolus vulgaris seeds are made from bean flour through heat treatment and dialysis; Alphitobius diaperinus [Cruz 2018]
- the enzyme is inhibited by several metal ions; Thermotoga maritima [Ballschmiter 2006]
- the enzyme is resistant to SDS; Bacillus sp. TS-23 [Homaei 2016]
- the inhibitory activity of the flavonoids toward human alpha-amylase depends on the formation of 1. hydrogen bonds between the hydroxyl groups in position R7 and/or R4' of the polyphenol ligands and the catalytic residues of the binding site Asp197 and Glu233 and 2. formation of a conjugated pi-system between either the AC- or B-ring system and Trp59, that stabilizes the interaction with the active site; Homo sapiens [Lo Piparo 2008]
- treatment with glycosidases leads to loss of 50% activity; Saitozyma flava [Wanderley 2004]
- wild-type and mutant enzymes exhibit sensitivity towards GdnHCl-induced denaturation, effects of several commercial detergent products on the activities of the enzyme mutants, overview; Bacillus sp. (in: Bacteria) [Chi 2010]
- (2H)-1,4-benzoxazin-3(4H)-one; Lepidium sativum [Kato-Noguchi 2010]

References:
[Bealin-Kelly 1990] Bealin-Kelly, F.J.; Kelly, C.T.; Fogarty, W.M. The alpha-amylase of the caldoactive bacterium Bacillus caldovelox (1990), Biochem. Soc. Trans., 18, 310-311.
[Podoler 1971] Podoler, H.; Applebaum, S.W. The alpha-amylase of the beetle Callosobruchus chinensis. Properties (1971), Biochem. J., 121, 321-325.
[Hamilton 1999] Hamilton, L.M.; Kelly, C.T.; Fogarty, W.M. Purification and properties of the raw strach-degrading alpha-amylase of Bacillus sp. IMD 434 (1999), Biotechnol. Lett., 21, 111-115.
[Zoltowska 2001] Zoltowska, K. Purification and characterization of alpha-amylases from the intestine and muscle of Ascaris suum (Nematoda) (2001), Acta Biochim. Pol., 48, 763-774.
[Hagihara 2001] Hagihara, H.; Igarashi, K.; Hayashi, Y.; Endo, K.; Ikawa-Kitayama, K.; Ozaki, K.; Kawai, S.; Ito, S. Novel alpha-amylase that is highly resistant to chelating reagents and chemical oxidants from the alkaliphilic Bacillus isolate KSM-K38 (2001), Appl. Environ. Microbiol., 67, 1744-1750.
[Wanderley 2004] Wanderley, K.J.; Torres, F.A.; Moraes, L.M.; Ulhoa, C.J. Biochemical characterization of alpha-amylase from the yeast Cryptococcus flavus (2004), FEMS Microbiol. Lett., 231, 165-169.
[Ranwala 2000] Ranwala, A.P.; Miller, W.B. Purification and characterization of an endoamylase from tulip (Tulipa gesneriana) bulbs (2000), Physiol. Plant., 109, 388-395.
[Nirmala 2003] Nirmala, M.; Muralikrishna, G. Three alpha-amylases from malted finger millet (Ragi, Eleusine coracana, Indaf-15) - purification and partial characterization (2003), Phytochemistry, 62, 21-30.
[Geoffriau 2005] Geoffriau, E.; Suel, A.; Briard, M.; Peron, J.Y.; Garay, O.J. Evolution of amylase activity in tuberous-rooted chervil (Chaerophyllum bulbosum L.) roots during storage at various temperatures (2005), Acta Hortic., 682, 1153-1157.
[Ballschmiter 2006] Ballschmiter, M.; Fuetterer, O.; Liebl, W. Identification and characterization of a novel intracellular alkaline alpha-amylase from the hyperthermophilic bacterium Thermotoga maritima MSB8 (2006), Appl. Environ. Microbiol., 72, 2206-2211.
[Ramachandran 2004] Ramachandran, S.; Patel, A.K.; Nampoothiri, K.M.; Chandran, S.; Szakacs, G.; Soccol, C.R.; Pandey, A. Alpha amylase from a fungal culture grown on oil cakes and its properties (2004), Braz. Arch. Biol. Technol., 47, 309-317.
[Yoon 2005] Yoon, S.; Robyt, J.F. Activation and stabilization of 10 starch-degrading enzymes by Triton X-100, polyethylene glycols, and polyvinyl alcohols (2005), Enzyme Microb. Technol., 37, 556-562.
[Ezeji 2006] Ezeji, T.C.; Bahl, H. Purification, characterization, and synergistic action of phytate-resistant alpha-amylase and alpha-glucosidase from Geobacillus thermodenitrificans HRO10 (2006), J. Biotechnol., 125, 27-38.
[Zhang 2005] Zhang, H.; Shen, W.B.; Zhang, W.; Xu, L.L. A rapid response of beta-amylase to nitric oxide but not gibberellin in wheat seeds during the early stage of germination (2005), Planta, 220, 708-716.
[Bernhardsdotter 2005] Bernhardsdotter, E.C.; Ng, J.D.; Garriott, O.K.; Pusey, M.L. Enzymic properties of an alkaline chelator-resistant alpha-amylase from an alkaliphilic Bacillus sp. isolate L1711 (2005), Process Biochem., 40, 2401-2408.
[Najafi 2005b] Najafi, M.F.; Deobagkar, D.; Deobagkar, D. Purification and characterization of an extracellular alpha-amylase from Bacillus subtilis AX20 (2005), Protein Expr. Purif., 41, 349-354.
[Maurus 2008] Maurus, R.; Begum, A.; Williams, L.K.; Fredriksen, J.R.; Zhang, R.; Withers, S.G.; Brayer, G.D. Alternative catalytic anions differentially modulate human alpha-amylase activity and specificity (2008), Biochemistry, 47, 3332-3344.
[Jbilou 2008] Jbilou, R.; Amri, H.; Bouayad, N.; Ghailani, N.; Ennabili, A.; Sayah, F. Insecticidal effects of extracts of seven plant species on larval development, alpha-amylase activity and offspring production of Tribolium castaneum (Herbst) (Insecta: Coleoptera: Tenebrionidae) (2008), Biores. Technol., 99, 959-964.
[Suganuma 2007] Suganuma, T.; Fujita, K.; Kitahara, K. Some distinguishable properties between acid-stable and neutral types of alpha-amylases from acid-producing koji (2007), J. Biosci. Bioeng., 104, 353-362.
[Zhang 2008] Zhang, J.W.; Zeng, R.Y. Purification and characterization of a cold-adapted alpha-amylase produced by Nocardiopsis sp. 7326 isolated from Prydz Bay, Antarctic (2008), Mar. Biotechnol., 10, 75-82.
[Guzman-Partida 2007] Guzman-Partida, A.M.; Jatomea-Fino, O.; Robles-Burgueno, M.R.; Ortega-Nieblas, M.; Vazquez-Moreno, L. Characterization of alpha-amylase inhibitor from Palo Fierro seeds (2007), Plant Physiol. Biochem., 45, 711-715.
[Lin 2007] Lin, K.F.; Lee, T.R.; Tsai, P.H.; Hsu, M.P.; Chen, C.S.; Lyu, P.C. Structure-based protein engineering for alpha-amylase inhibitory activity of plant defensin (2007), Proteins, 68, 530-540.
[Khemakhem 2009] Khemakhem, B.; Ali, M.B.; Aghajari, N.; Juy, M.; Haser, R.; Bejar, S. Engineering of the alpha-amylase from Geobacillus stearothermophilus US100 for detergent incorporation (2009), Biotechnol. Bioeng., 102, 380-389.
[Tarling 2008] Tarling, C.A.; Woods, K.; Zhang, R.; Brastianos, H.C.; Brayer, G.D.; Andersen, R.J.; Withers, S.G. The search for novel human pancreatic alpha-amylase inhibitors: high-throughput screening of terrestrial and marine natural product extracts (2008), ChemBioChem, 9, 433-438.
[Karthic 2008] Karthic, K.; Kirthiram, K.S.; Sadasivam, S.; Thayumanavan, B. Identification of alpha amylase inhibitors from Syzygium cumini Linn seeds (2008), Indian J. Exp. Biol., 46, 677-680.
[Lo Piparo 2008] Lo Piparo, E.; Scheib, H.; Frei, N.; Williamson, G.; Grigorov, M.; Chou, C.J. Flavonoids for controlling starch digestion: structural requirements for inhibiting human alpha-amylase (2008), J. Med. Chem., 51, 3555-3561.
[Ben Abdelmalek-Khedher 2008] Ben Abdelmalek-Khedher, I.; Urdaci, M.C.; Limam, F.; Schmitter, J.M.; Marzouki, M.N.; Bressollier, P. Purification, characterization, and partial primary sequence of a major-maltotriose-producing alpha-amylase, ScAmy43, from Sclerotinia sclerotiorum (2008), J. Microbiol. Biotechnol., 18, 1555-1563.
[Hou 2008] Hou, W.; Li, Y.; Zhang, Q.; Wei, X.; Peng, A.; Chen, L.; Wei, Y. Triterpene acids isolated from Lagerstroemia speciosa leaves as alpha-glucosidase inhibitors (2008), Phytother. Res., 23, 614-618.
[Pelegrini 2008] Pelegrini, P.B.; Lay, F.T.; Murad, A.M.; Anderson, M.A.; Franco, O.L. Novel insights on the mechanism of action of alpha-amylase inhibitors from the plant defensin family (2008), Proteins, 73, 719-729.
[Poli 2009] Poli, A.; Salerno, A.; Laezza, G.; di Donato, P.; Dumontet, S.; Nicolaus, B. Heavy metal resistance of some thermophiles: potential use of alpha-amylase from Anoxybacillus amylolyticus as a microbial enzymatic bioassay (2009), Res. Microbiol., 160, 99-106.
[Hmidet 2010] Hmidet, N.; Maalej, H.; Haddar, A.; Nasri, M. A Novel alpha-amylase from Bacillus mojavensis A21: Purification and biochemical characterization (2010), Appl. Biochem. Biotechnol., 162, 1018-1030.
[Reyes-Sosa 2010] Reyes-Sosa, F.M.; Molina-Heredia, F.P.; De la Rosa, M.A. A novel alpha-amylase from the cyanobacterium Nostoc sp. PCC 7119 (2010), Appl. Microbiol. Biotechnol., 86, 131-141.
[Dheeran 2010] Dheeran, P.; Kumar, S.; Jaiswal, Y.K.; Adhikari, D.K. Characterization of hyperthermostable alpha-amylase from Geobacillus sp. IIPTN (2010), Appl. Microbiol. Biotechnol., 86, 1857-1866.
[Park 2010] Park, K.M.; Jun, S.Y.; Choi, K.H.; Park, K.H.; Park, C.S.; Cha, J. Characterization of an exo-acting intracellular alpha-amylase from the hyperthermophilic bacterium Thermotoga neapolitana (2010), Appl. Microbiol. Biotechnol., 86, 555-566.
[Pytelkova 2009] Pytelkova, J.; Hubert, J.; Lepsik, M.; Sobotnik, J.; Sindelka, R.; Krizkova, I.; Horn, M.; Mares, M. Digestive alpha-amylases of the flour moth Ephestia kuehniella--adaptation to alkaline environment and plant inhibitors (2009), FEBS J., 276, 3531-3546.
[Mollania 2010] Mollania, N.; Khajeh, K.; Hosseinkhani, S.; Dabirmanesh, B. Purification and characterization of a thermostable phytate resistant alpha-amylase from Geobacillus sp. LH8 (2010), Int. J. Biol. Macromol., 46, 27-36.
[Asoodeh 2010] Asoodeh, A.; Chamani, J.; Lagzian, M. A novel thermostable, acidophilic alpha-amylase from a new thermophilic Bacillus sp. Ferdowsicous isolated from Ferdows hot mineral spring in Iran: Purification and biochemical characterization (2010), Int. J. Biol. Macromol., 46, 289-297.
[Kubrak 2010] Kubrak, O.I.; Storey, J.M.; Storey, K.B.; Lushchak, V.I. Production and properties of alpha-amylase from Bacillus sp. BKL20 (2010), Can. J. Microbiol., 56, 279-288.
[Chi 2010] Chi, M.C.; Chen, Y.H.; Wu, T.J.; Lo, H.F.; Lin, L.L. Engineering of a truncated alpha-amylase of Bacillus sp. strain TS-23 for the simultaneous improvement of thermal and oxidative stabilities (2010), J. Biosci. Bioeng., 109, 531-538.
[Kato-Noguchi 2010] Kato-Noguchi, H.; Macias, F.A.; Molinillo, J.M. Structure-activity relationship of benzoxazinones and related compounds with respect to the growth inhibition and alpha-amylase activity in cress seedlings (2010), J. Plant Physiol., 167, 1221-1225.
[Lim 2007] Lim, J.K.; Lee, H.S.; Kim, Y.J.; Bae, S.S.; Jeon, J.H.; Kang, S.G.; Lee, J.H. Critical factors to high thermostability of an alpha-amylase from hyperthermophilic archaeon Thermococcus onnurineus NA1 (2007), J. Microbiol. Biotechnol., 17, 1242-1248.
[Moshfegh 2013] Moshfegh, M.; Shahverdi, A.R.; Zarrini, G.; Faramarzi, M.A. Biochemical characterization of an extracellular polyextremophilic alpha-amylase from the halophilic archaeon Halorubrum xinjiangense (2013), Extremophiles, 17, 677-687.
[Perez-Pomares 2003] Perez-Pomares, F.; Bautista, V.; Ferrer, J.; Pire, C.; Marhuenda-Egea, F.C.; Bonete, M.J. alpha-Amylase activity from the halophilic archaeon Haloferax mediterranei (2003), Extremophiles, 7, 299-306.
[Fukushima 2005] Fukushima, T.; Mizuki, T.; Echigo, A.; Inoue, A.; Usami, R. Organic solvent tolerance of halophilic alpha-amylase from a Haloarchaeon, Haloarcula sp. strain S-1 (2005), Extremophiles, 9, 85-89.
[Manoj Kumar 2013] Manoj Kumar, N.; Muthukumaran, C.; Jayaraman, G. Thermostable alpha-amylase enzyme production from Bacillus laterosporus: Statistical optimization, purification and characterization (2013), Biocatal. Agricult. Biotechnol., 2, 38-44.
[Mizutani 2012] Mizutani, K.; Toyoda, M.; Otake, Y.; Yoshioka, S.; Takahashi, N.; Mikami, B. Structural and functional characterization of recombinant medaka fish alpha-amylase expressed in yeast Pichia pastoris (2012), Biochim. Biophys. Acta, 1824, 954-962.
[Kashani-Amin 2013] Kashani-Amin, E.; Larijani, B.; Ebrahim-Habibi, A. Neohesperidin dihydrochalcone: presentation of a small molecule activator of mammalian alpha-amylase as an allosteric effector (2013), FEBS Lett., 587, 652-658.
[Aquino 2003b] Aquino, A.C.; Jorge, J.A.; Terenzi, H.F.; Polizeli, M.L. Studies on a thermostable alpha-amylase from the thermophilic fungus Scytalidium thermophilum (2003), Appl. Microbiol. Biotechnol., 61, 323-328 .
[Hameed 2017] Hameed, U.; Price, I.; Ikram-Ul-Ha, I.; Ke, A.; Wilson, D.; Mirza, O. Functional characterization and crystal structure of thermostable amylase from Thermotoga petrophila, reveals high thermostability and an unusual form of dimerization (2017), Biochim. Biophys. Acta, 1865, 1237-1245 .
[Kim 2017] Kim, S.M.; Park, H.; Choi, J.I. Cloning and characterization of cold-adapted alpha-amylase from antarctic Arthrobacter agilis (2017), Appl. Biochem. Biotechnol., 181, 1048-1059 .
[Bhanja Dey 2015] Bhanja Dey, T.; Banerjee, R. Purification, biochemical characterization and application of alpha-amylase produced by Aspergillus oryzae IFO-30103 (2015), Biocatal. Agricult. Biotechnol., 4, 83-90 .
[Bhide 2015] Bhide, A.J.; Channale, S.M.; Patil, S.S.; Gupta, V.S.; Ramasamy, S.; Giri, A.P. Biochemical, structural and functional diversity between two digestive alpha-amylases from Helicoverpa armigera (2015), Biochim. Biophys. Acta, 1850, 1719-1728 .
[Acer 2016] Acer, O.e.; Bekler, F.M.; Pirinccioglu, H.; Gueven, R.G.; Gueven, K. Purification and characterization of thermostable and detergent-stable alpha-amylase from Anoxybacillus sp. AH1 (2016), Food Technol. Biotechnol., 54, 70-77 .
[Wu 2018] Wu, X.; Wang, Y.; Tong, B.; Chen, X.; Chen, J. Purification and biochemical characterization of a thermostable and acid-stable alpha-amylase from Bacillus licheniformis B4-423 (2018), Int. J. Biol. Macromol., 109, 329-337 .
[Du 2018] Du, R.; Song, Q.; Zhang, Q.; Zhao, F.; Kim, R.C.; Zhou, Z.; Han, Y. Purification and characterization of novel thermostable and Ca-independent alpha-amylase produced by Bacillus amyloliquefaciens BH072 (2018), Int. J. Biol. Macromol., 115, 1151-1156 .
[Sudan 2018] Sudan, S.K.; Kumar, N.; Kaur, I.; Sahni, G. Production, purification and characterization of raw starch hydrolyzing thermostable acidic alpha-amylase from hot springs, India (2018), Int. J. Biol. Macromol., 117, 831-839 .
[Wang 2018] Wang, M.; Shi, J.; Wang, L.; Hu, Y.; Ye, X.; Liu, D.; Chen, J. Inhibitory kinetics and mechanism of flavonoids from lotus (Nelumbo nucifera Gaertn.) leaf against pancreatic alpha-amylase (2018), Int. J. Biol. Macromol., 120, 2589-2596 .
[Allala 2019] Allala, F.; Bouacem, K.; Boucherba, N.; Azzouz, Z.; Mechri, S.; Sahnoun, M.; Benallaoua, S.; Hacene, H.; Jaouadi, B.; Bouanane-Darenfed, A. Purification, biochemical, and molecular characterization of a novel extracellular thermostable and alkaline alpha-amylase from Tepidimonas fonticaldi strain HB23 (2019), Int. J. Biol. Macromol., 132, 558-574 .
[Homaei 2016] Homaei, A.; Ghanbarzadeh, M.; Monsef, F. Biochemical features and kinetic properties of alpha-amylases from marine organisms (2016), Int. J. Biol. Macromol., 83, 306-314 .
[Shukla 2016] Shukla, R.J.; Singh, S.P. Structural and catalytic properties of immobilized alpha-amylase from Laceyella sacchari TSI-2 (2016), Int. J. Biol. Macromol., 85, 208-216 .
[Santorelli 2016] Santorelli, M.; Maurelli, L.; Pocsfalvi, G.; Fiume, I.; Squillaci, G.; La Cara, F.; Del Monaco, G.; Morana, A. Isolation and characterisation of a novel alpha-amylase from the extreme haloarchaeon Haloterrigena turkmenica (2016), Int. J. Biol. Macromol., 92, 174-184 .
[Lee 2016] Lee, H.W.; Jeon, H.Y.; Choi, H.J.; Kim, N.R.; Choung, W.J.; Koo, Y.S.; Ko, D.S.; You, S.; Shim, J.H. Characterization and application of BiLA, a psychrophilic alpha-amylase from Bifidobacterium longum (2016), J. Agric. Food Chem., 64, 2709-2718 .
[Emampour 2015] Emampour, M.; Noghabi, K.; Zahiri, H. Molecular cloning and biochemical characterization of a novel cold-adapted alpha-amylase with multiple extremozyme characteristics (2015), J. Mol. Catal. B, 111, 79-86 .
[Cruz 2018] Cruz, W.O.; Sinhori, G.G.C.; de Lima, C.A.R.; Pontes, E.G. Biochemical properties of alpha-amylase from midgut of Alphitobius diaperinus (Panzer) (Coleoptera Tenebrionidae) larvae (2018), Neotrop. Entomol., 47, 698-708 .
[Arabaci 2018] Arabaci, N.; Arikan, B. Isolation and characterization of a cold-active, alkaline, detergent stable alpha-amylase from a novel bacterium Bacillus subtilis N8 (2018), Prep. Biochem. Biotechnol., 48, 419-426 .
[Shukla 2015] Shukla, R.; Singh, S. Characteristics and thermodynamics of alpha-amylase from thermophilic actinobacterium, Laceyella sacchari TSI-2 (2015), Process Biochem., 50, 2128-2136 .
[Adejuvon 2018] Adejuvon, A.; Tsygankova, V.A.; Alonge, A. Effect of cultivation conditions on activity of alpha-amylase from a tropical strain Aspergillus flavus Link (2018), J. Microbiol. Biotechnol. Food Sci., 7, 571-575 .